Operon: glrR-glnB
Species: Escherichia coli K-12 MG1655
Database: RegulonDB 14.5
Location: 2687070-2688803, reverse strand
Promoter sequences: the transcription start is the capital letter

Genes in order:
1. glrR (b2554): DNA-binding transcriptional activator GlrR
2. glnB (b2553): nitrogen regulatory protein PII-1

Transcription units:
- glrR. Weak evidence.
- glrR, glnB. Strong evidence, PMID 8412694.
- glnB, from promoter glnBp2 (sigma70), start -95 from glnB, sequence tcacccacgcggcgagaatggcggggcgcaaccggacagaattttataaactgctttcccGacacgagctggatgcaaacg; repressed by PurR-hypoxanthine. Strong evidence, PMID 8226691, 8388874, 21272324.
- glnB, from promoter glnBp1 (sigma70), start -33 from glnB, sequence cacgagctggatgcaaacgatttcaaggaatgaattggcgttatgtgttacgtttagcagAtcaaaagacaggcgaccttt; repressed by PurR-hypoxanthine. Strong evidence, PMID 8388874, 21272324.
- glnB, from promoter glnBp3, start -118 from glnB, sequence gctgcaaatcaccaaaggcaacgtcacccacgcggcgagaatggcggggcgcaaccggacAgaattttataaactgctttc. Strong evidence, PMID 8388874, 21272324.
